MNXR184121: phycobiliprotein cysteine-84 phycobilin lyase

Reaction: (2R,3E)-phycocyanobilin + H(+) + an [L-cysteine desulfurase] = Beta-Phycoerythrocyanins-PCB84
Mass and charge balanced.
Compounds:
- (2R,3E)-phycocyanobilin (MNXM1100591; metacycM:CPD-17222), C33H36N4O6, charge -2, SMILES C/C=C1C(=C/C2=C(C)C(CCC(=O)[O-])=C(/C=C3\N=C(/C=C4\NC(=O)C(CC)=C4C)C(C)=C3CCC(=O)[O-])N2)/NC(=O)[C@@H]/1C
- H(+) (MNXM1; mnx:PROTON), H, charge 1, SMILES [H+]
- an [L-cysteine desulfurase] (MNXM6308; metacycM:L-Cysteine-Desulfurases), C3H5NOS*2, charge 0, SMILES [*]N[C@@H](CS)C([*])=O
- Beta-Phycoerythrocyanins-PCB84 (MNXM1101066; seedM:cpd36700), C36H42N5O7S*2, charge -1, SMILES [*][NH2+][C@@H](CSC(C)C1/C(=C/C2=C(C)C(CCC(=O)[O-])=C(/C=C3\N=C(/C=C4\NC(=O)C(CC)=C4C)C(C)=C3CCC(=O)[O-])N2)NC(=O)[C@@H]1C)C([*])=O
EC numbers: 4.4.1.29 (phycobiliprotein cysteine-84 phycobilin lyase)

The same reaction in each source database:
- ModelSEED rxn41569: Beta-Phycoerythrocyanins-PCB84 = L-Cysteine-Desulfurases + (2R,3E)-phycocyanobilin
